Organism: Saccharomyces cerevisiae S288C
EC: 2.7.8.2
Location: Microsome membrane; Multi-pass membrane protein. Endoplasmic reticulum membrane; Multi-pass membrane protein
General function: Involved in phosphotransferase activity, for other substituted phosphate groups
Specific function: Involved in protein-dependent process of phospholipid transport to distribute phosphatidyl choline to the lumenal surface. The multiple transmembrane domains and lumenal hydrophilic domains of the cholinephosphotransferase might participate in the transport process

Pathways
Choline metabolism (PW002494); Ether lipid metabolism (PW002492); Glycerophospholipid metabolism (PW002493); Lysolipid incorporation into ER (PW002532); Lysolipid incorporation into ER PC(10:0/10:0) (PW002780); Ether lipid metabolism (ec00565); Glycerophospholipid metabolism (ec00564)

Reactions
Citicoline + 1-O-Hexadecyl-2-O-acetyl-sn-glycerol => Cytidine monophosphate + 2-O-acetyl-1-O-hexadecyl-sn-glycero-3-phosphocholine
1-O-Hexadecyl-2-palmitoyl-sn-glycerol + Citicoline => 1-O-Palmityl-2-palmitoyl-rac-glycero-3-phosphocholine + Cytidine monophosphate
Citicoline + DG(16:0/16:0/0:0) => PC(16:0/16:0) + Cytidine monophosphate + hydron
Citicoline + DG(14:0/14:0/0:0) => Cytidine monophosphate + hydron + PC(14:0/14:0)
Citicoline + DG(10:0/10:0/0:0) => Cytidine monophosphate + hydron + PC(10:0/10:0)
Citicoline + 1,2-dioleoylglycerol <=> PC(18:1(9Z)/18:1(9Z)) + Cytidine monophosphate
Citicoline + DG(16:0/16:0/0:0) => phosphatidylcholine + Cytidine monophosphate

Metabolites
Citicoline; Prephenate; Cytidine monophosphate; 1,2-dioleoylglycerol; hydron; DG(16:0/16:0/0:0); PC(16:0/16:0); PC(16:1(9Z)/16:1(9Z)); PC(18:0/18:0); PC(18:1(9Z)/18:1(9Z)); DG(14:0/14:0/0:0); PC(10:0/10:0); PC(14:0/14:0); PC(16:1(11Z)/16:1(11Z)); PC(18:2(9Z,11Z)/18:2(9Z,11Z)); PC(20:4(5Z,8Z,11Z,14Z)/20:4(5Z,8Z,11Z,14Z)); DG(20:4(5Z,8Z,11Z,14Z)/20:4(5Z,8Z,11Z,14Z)/0:0); 1-O-Hexadecyl-2-O-acetyl-sn-glycerol; 2-O-acetyl-1-O-hexadecyl-sn-glycero-3-phosphocholine; 1-O-Palmityl-2-palmitoyl-rac-glycero-3-phosphocholine; 1-O-Hexadecyl-2-palmitoyl-sn-glycerol

Gene Ontology
Component: cell part; membrane
Function: catalytic activity; transferase activity; transferase activity, transferring phosphorus-containing groups; phosphotransferase activity, for other substituted phosphate groups
Process: metabolic process; organophosphate metabolic process; phospholipid metabolic process; phospholipid biosynthetic process

References
PMID 2153142, PMID 8619318, PMID 9169873, PMID 1847919, PMID 12844361, PMID 14562095, PMID 14562106

Protein: Cholinephosphotransferase 1 (CPT1, YNL130C, UniProt P17898); also called Diacylglycerol cholinephosphotransferase 1, Sn-1,2-diacylglycerol cholinephosphotransferase, CHOPT